Automatic matches of the figure's words to Homo sapiens gene names (unchecked): IFNR, IRF3, IRF7

Caption: Schematic illustration of a representative immune response pathway that leads to the disruption of viral release from the plasma membrane.
Paper: The antiviral protein viperin is a radical SAM enzyme. Kaitlin S. Duschene, et al. FEBS Lett. ;584(6):1263-1267. PMC3149979, F1
Pathway figure: A representative immune response pathway that leads to the disruption of viral release from the plasma membrane
